Complex: CDH5-CTNNB1-KDR-TJP1 complex
Species: Homo sapiens
Database: CORUM
Description: VEGFR-2 (KDR) is part of a multi-protein complex involving ZO-1, VE-cadherin and beta-catenin. Stimulation with VEGF induces the phosphorylation of VE-cadherin, beta-catenin and ZO-1 and increases vascular permeability. The neurotransmitter dopamine inhibits the association of ZO-1 with VE-cadherin.
Synonyms: ZO1-(beta)cadherin-(VE)cadherin-VEGFR2 complex
Functions: angiogenesis; blood vessel development; vasculature development; cell-cell junction assembly; cell surface receptor protein tyrosine kinase signaling pathway; cellular response to vascular endothelial growth factor stimulus; vascular endothelial growth factor binding; vascular endothelial growth factor receptor signaling pathway
Cell line: HUVEC cells
Purification: anti bait coimmunoprecipitation
Reference: PMID 18662404

Subunits (4):
- KDR (kinase insert domain receptor): Vascular endothelial growth factor receptor 2
- TJP1 (tight junction protein 1): Tight junction protein ZO-1
- CDH5 (cadherin 5): Cadherin-5
- CTNNB1 (catenin beta 1): Catenin beta-1
